Text mining of the figure suggests these Homo sapiens genes: VEGFA, CCL22, RHOD, VEGFC, VEGFB, VEGFD, PGF

Caption: Schematic signaling diagram summarizing the effect of vascular endothelial growth factor (VEGF) on the motility and immune function of mature dendritic cells (mDCs). First, tumor‐derived VEGF binds to VEGF receptor 2 on the membrane of mDCs, leading to upregulation of RhoA GTPase. Second, increased RhoA‐GTPase upregulates the expression of phosphorylated (P‐)cofilin1 to cause dysfunction of de novo filamentary actin (F‐actin). Finally, dysfunctional F‐actin impairs the motility, direction, and immune function of mDCs. G‐actin, globular actin
Paper: Vascular endothelial growth factor (VEGF) impairs the motility and immune function of human mature dendritic cells through the VEGF receptor 2‐RhoA‐cofilin1 pathway. Jinhua Long, et al. Cancer Sci. 2019 Aug;110(8):2357-2367. PMC6676124, Figure 7
Pathway figure: Schematic signaling diagram summarizing the effect of vascular endothelial growth factor (VEGF) on the motility and immune function of mature dendritic cells (mDCs)
